# ACSM1 (Acyl-coenzyme A synthetase ACSM1, mitochondrial, Q08AH1), Homo sapiens

Lipid metabolism enzyme curated in SwissLipids (SLP:000000449). Curated reactions: 1.

- ATP + (E)-hexadec-2-enoate + CoA => AMP + (2E)-hexadecenoyl-CoA + diphosphate [RHEA:36140]